Target: SCARF1
Organism: Homo sapiens
Identifier: Q14162
Protein name: Scavenger receptor class F member 1

Regulation collected from pathway and interaction resources:
- CALR (Calreticulin) activates SCARF1 [CellTalkDB, EMBRACE, Fantom5, HPMR, HPRD, Ramilowski2015, Wang, connectomeDB2020, iTALK; PMID 15371419]
- SP1 (Transcription factor Sp1) induces transcription of SCARF1 [ExTRI, NTNU.Curated, RegNetwork, TRED, DoRothEA confidence D; PMID 11978792]
- ZNF444 (Zinc finger protein 444) induces transcription of SCARF1 [ExTRI, TRRUST, DoRothEA confidence D; PMID 11978792]
- Transcription factors without a cited paper, each regulates transcription of SCARF1: E2F1 [PAZAR, RegNetwork, TRED, DoRothEA confidence A]

Intercellular roles and location: adhesion, cell surface, extracellular, intracellular, matrix adhesion, plasma membrane, plasma membrane transmembrane, receptor, transmembrane, transmembrane predicted